Oxoglutarate dehydrogenase complex

Organism: not recorded

Subunits
Aldose 1-epimerase (Solyc02g087800.2, UniProt K4BBT6). Converts alpha-aldose to the beta-anomer.
Aldose 1-epimerase (Solyc02g087800.2, UniProt K4BBT6). Converts alpha-aldose to the beta-anomer.
Aldose 1-epimerase (Solyc02g087800.2, UniProt K4BBT6), 2 copies. Converts alpha-aldose to the beta-anomer.

Reactions catalysed
Oxoglutaric acid + NAD + Coenzyme A => Succinyl-CoA + NADH + Hydrogen Ion + Carbon dioxide